indole-3-acetate activation I

Source: MetaCyc pathway diagram

Processes:
1. IAA-Ala + H2O => ala + (indol-3-yl)acetate
   catalysed by: At1g51760 [endoplasmic reticulum]; AT1G44350.1; At5g56660 [endoplasmic reticulum]
2. IAA-Leu + H2O => (indol-3-yl)acetate + leu
   catalysed by: AT3G02875 [endoplasmic reticulum]

Identifier: PWY-1822
